MNXR179816: R_R05352_c

Reaction: acetophenone + e(-) = (S)-1-phenylethanol
Not balanced or not checked.

The same reaction in each source database:
- ModelSEED rxn31471 (R_R05352_c): (S)-1-Phenylethanol = 2 H+ + Acetophenone + e-
